Cytochrome P450 2U1 (gene CYP2U1, UniProt Q7Z449, HMDBP08638, locus 4q25)

Organism: Homo sapiens
EC: 1.14.14.80
Location: Endoplasmic reticulum membrane; Multi-pass membrane protein; Microsome membrane
General function: Involved in monooxygenase activity
Specific function: Catalyzes the hydroxylation of arachidonic acid, docosahexaenoic acid and other long chain fatty acids. May modulate the arachidonic acid signaling pathway and play a role in other fatty acid signaling processes.
Domains: p450 (PF00067)

Reactions
RH+reduced flavoprotein + Oxygen = ROH+oxidized flavoprotein + Water (experimental data)

Pathways
Acetaminophen  Action Pathway (SMP00710); Acetylsalicylic Acid Action Pathway (SMP00083); Antipyrine Action Pathway (SMP00692); Antrafenine Action Pathway (SMP00693); Arachidonic acid metabolism (map00590); Arachidonic Acid Metabolism (SMP00075); Bromfenac Action Pathway (SMP00102); Carprofen Action Pathway (SMP00694); Celecoxib Action Pathway (SMP00096); Diclofenac Action Pathway (SMP00093); Diflunisal Action Pathway (SMP00289); Etodolac Action Pathway (SMP00084); Etoricoxib Action Pathway (SMP00695); Fenoprofen Action Pathway (SMP00696); Flurbiprofen Action Pathway (SMP00697); Ibuprofen Action Pathway (SMP00086); Indomethacin Action Pathway (SMP00104); Ketoprofen Action Pathway (SMP00085); Ketorolac Action Pathway (SMP00098); Leukotriene C4 Synthesis Deficiency (SMP00353); Lornoxicam Action Pathway (SMP00700); Lumiracoxib Action Pathway (SMP00699); Magnesium salicylate Action Pathway (SMP00698); Mefenamic Acid Action Pathway (SMP00109); Meloxicam Action Pathway (SMP00106); Nabumetone Action Pathway (SMP00114); Naproxen Action Pathway (SMP00120); Nepafenac Action Pathway (SMP00702); Oxaprozin Action Pathway (SMP00113); Phenylbutazone Action Pathway (SMP00701); Piroxicam Action Pathway (SMP00077); Rofecoxib Action Pathway (SMP00087); Salicylate-sodium Action Pathway (SMP00708); Salicylic Acid Action Pathway (SMP00709); Salsalate Action Pathway (SMP00707); Sulindac Action Pathway (SMP00094); Suprofen Action Pathway (SMP00101); Tenoxicam Action Pathway (SMP00706); Tiaprofenic Acid Action Pathway (SMP00705); Tolmetin Action Pathway (SMP00704); Trisalicylate-choline Action Pathway (SMP00703); Valdecoxib Action Pathway (SMP00116)

Associated metabolites
Heme; Docosahexaenoic acid; Oxygen; Water

Gene Ontology
Biological process: xenobiotic metabolic process; small molecule metabolic process
Cellular component: endoplasmic reticulum membrane; integral to membrane
Function: cation binding; oxidoreductase activity, acting on paired donors, with incorporation or reduction of molecular oxygen, reduced flavin or flavoprotein as one donor, and incorporation of one atom of oxygen; heme binding; monooxygenase activity; iron ion binding; electron carrier activity; oxidoreductase activity; transition metal ion binding; catalytic activity; binding; metal ion binding; ion binding
Molecular function: electron carrier activity; iron ion binding; heme binding; aromatase activity
Process: oxidation reduction; metabolic process

References
PMID 15489334, PMID 14660610, PMID 14975754, PMID 15752708